Equation: L-glutamyl-[protein] + S-adenosyl-L-methionine = [protein]-L-glutamate 5-O-methyl ester + S-adenosyl-L-homocysteine
Left side:
- L-glutamyl-[protein]: GENERIC:10208; reactive part L-glutamate residue (CHEBI:29973)
- S-adenosyl-L-methionine [S-adenosyl-L-methionine zwitterion]: CHEBI:59789; formula C15H23N6O5S, charge 1; SMILES C[S+](CC[C@H]([NH3+])C(=O)[O-])C[C@H]1O[C@@H](n2cnc3c(N)ncnc32)[C@H](O)[C@@H]1O
Right side:
- [protein]-L-glutamate 5-O-methyl ester: GENERIC:10311; reactive part L-glutamate O(5)-methyl ester residue (CHEBI:82795)
- S-adenosyl-L-homocysteine [S-adenosyl-L-homocysteine zwitterion]: CHEBI:57856; formula C14H20N6O5S, charge 0; SMILES Nc1ncnc2c1ncn2[C@@H]1O[C@H](CSCC[C@H]([NH3+])C(=O)[O-])[C@@H](O)[C@H]1O
Reaction SMILES (left to right): *N[C@@H](CCC(=O)[O-])C(*)=O.C[S+](CC[C@H]([NH3+])C(=O)[O-])C[C@H]1O[C@@H](N2C=NC3=C2N=CN=C3N)[C@H](O)[C@@H]1O>>*N[C@@H](CCC(=O)OC)C(*)=O.NC1=NC=NC2=C1N=CN2[C@@H]1O[C@H](CSCC[C@H]([NH3+])C(=O)[O-])[C@@H](O)[C@H]1O
Status: approved, chemically balanced.

Enzymes curated in Swiss-Prot (31 proteins, 28 organisms):
- Halobacterium salinarum (strain ATCC 29341 / DSM 671 / R1): cheR (B0R4J5; experimental; PMID:18514223)
- Pseudomonas aeruginosa (strain ATCC 15692 / DSM 22644 / CIP 104116 / JCM 14847 / LMG 12228 / 1C / PRS 101 / PAO1): cheR1 (O87131); cheR2 (Q9I6V7; experimental; PMID:24714571)
- Bacillus subtilis (strain 168): cheR (P31105)
- Borreliella burgdorferi (strain ATCC 35210 / DSM 4680 / CIP 102532 / B31) (Borrelia burgdorferi): cheR (O51069)
- Bos taurus (Bovine): DCPH1 (A3KMX8; by similarity)
- Campylobacter jejuni subsp. jejuni serotype O:2 (strain ATCC 700819 / NCTC 11168): cheR (Q0P9X6)
- Campylobacter jejuni subsp. jejuni serotype O:23/36 (strain 81-176): cheR (A1VZQ6)
- Danio rerio (Zebrafish) (Brachydanio rerio): dcph1 (Q58EM4; by similarity)
- Escherichia coli (strain K12): cheR (P07364)
- Halalkalibacterium halodurans (strain ATCC BAA-125 / DSM 18197 / FERM 7344 / JCM 9153 / C-125) (Bacillus halodurans): cheR (Q9KCB8)
- Homo sapiens (Human): DCPH1 (Q9H993; curator inference; PMID:25732820)
- Klebsiella aerogenes (strain ATCC 13048 / DSM 30053 / CCUG 1429 / JCM 1235 / KCTC 2190 / NBRC 13534 / NCIMB 10102 / NCTC 10006 / CDC 819-56) (Enterobacter aerogenes): cheR (P21824)
- Listeria innocua serovar 6a (strain ATCC BAA-680 / CLIP 11262): cheR (Q92DX0)
- Listeria monocytogenes serovar 1/2a (strain ATCC BAA-679 / EGD-e): cheR (Q9XDE8)
- Macaca fascicularis (Crab-eating macaque) (Cynomolgus monkey): DCPH1 (Q4R526; by similarity)
- Mus musculus (Mouse): Dcph1 (A6H630; by similarity)
- Myxococcus xanthus: frzF (P31759)
- Pimpla hypochondriaca (Parasitoid wasp): vpr2 (Q8MMH3; by similarity)
- Pseudomonas putida (strain ATCC 47054 / DSM 6125 / CFBP 8728 / NCIMB 11950 / KT2440): cheR2 (Q88ER1)
- Rattus norvegicus (Rat): Dcph1 (Q6AYT5; by similarity)
- Rhizobium etli (strain ATCC 51251 / DSM 11541 / JCM 21823 / NBRC 15573 / CFN 42): cheRch1 (Q2KCH9)
- Salmonella typhimurium (strain LT2 / SGSC1412 / ATCC 700720): cheR (P07801)
- Thermotoga maritima (strain ATCC 43589 / DSM 3109 / JCM 10099 / NBRC 100826 / MSB8): cheR (Q9WYT5)
- Vibrio anguillarum (Listonella anguillarum): cheR (Q57508)
- Vibrio cholerae serotype O1 (strain ATCC 39315 / El Tor Inaba N16961): cheR3 (Q9KKL3); cheR1 (Q9KQ06); cheR2 (Q9KS61)
- Vibrio parahaemolyticus serotype O3:K6 (strain RIMD 2210633): cheR (Q9X9K2)
- Xenopus laevis (African clawed frog): dcph1 (Q6AXB1; by similarity)
- Xenopus tropicalis (Western clawed frog) (Silurana tropicalis): dcph1 (Q6DJA3; by similarity)

Literature: PMID:18514223, PMID:3298235, PMID:9115443

Enzyme classification: EC 2.1.1.80, protein-glutamate O-methyltransferase
Gene Ontology function: GO:0008983 protein-glutamate O-methyltransferase activity
Cross-references: EcoCyc CHER-RXN; MetaCyc CHER-RXN; KEGG R02623
Rhea entry RHEA:24452.
